Compound: Nepodin
KEGG compound C09954
Also called: Musizin; 1-(1,8-Dihydroxy-3-methylnaphthalen-2-yl)ethanone

Properties:
  Formula: C13H12O3
  Exact mass: 216.0786
  Mol weight: 216.23

Cross-references:
  CAS: 3785-24-8
  PubChem: 12140
  ChEBI: 7520
  KNApSAcK: C00003007
  J-GLOBAL: J13.245D
